wtip (ZFIN:ZDB-GENE-050419-261)
Organism: Danio rerio
Type: Gene Ontology causal activity model

Annotated activities:
- wtip acts causally upstream of or within cilium assembly [mutant phenotype: PMID 23213452]
- wtip acts causally upstream of or within heart looping [mutant phenotype: PMID 27484451]
- wtip acts causally upstream of or within cloaca development [genetic interaction: PMID 23213452]
- wtip acts causally upstream of or within determination of left/right asymmetry in lateral mesoderm [mutant phenotype: PMID 27484451]
- wtip acts causally upstream of or within establishment of mitotic spindle orientation [genetic interaction: PMID 23213452]
- wtip acts causally upstream of or within visceral serous pericardium development [mutant phenotype: PMID 27484451]
- wtip acts causally upstream of or within determination of heart left/right asymmetry [mutant phenotype: PMID 27484451]
Other statements:
- wtip (located in ciliary basal body) [direct assay: PMID 27484451]